iron-sulfur cluster insertion protein
KEGG ortholog K15724
Symbol: erpA

Functional classification:
* KEGG Orthology (KO) > Not Included in Pathway or Brite > Poorly characterized > General function prediction only

Genes in model organisms:
* Escherichia coli K-12 MG1655: erpA
* Bacillus subtilis subsp. subtilis 168: yutM
* Pseudomonas aeruginosa PAO1: PA0665

Cross-references:
* COG: COG0316

References:
* Loiseau L et al. ErpA, an iron sulfur (Fe S) protein of the A-type essential for respiratory metabolism in Escherichia coli. Proc Natl Acad Sci U S A 104:13626-31 (2007) doi:10.1073/pnas.0705829104
